# nitrosuccinate lyase
KEGG ortholog K25597
Symbol: creD
EC: 4.3.99.5

Reactions catalysed:
(2S)-2-Nitrobutanedioate <=> Fumarate + Nitrite (R12947)

Pathways:
Biosynthesis of various antibiotics (map00998)
Metabolic pathways (map01100)
Biosynthesis of secondary metabolites (map01110)

Modules:
Cremeomycin biosynthesis, aspartate/3,4-AHBA => cremeomycin (M00951)

Functional classification:
Enzymes > 4. Lyases > 4.3  Carbon-nitrogen lyases > 4.3.99  Other carbon-nitrogen lyases > 4.3.99.5  nitrosuccinate lyase

Cross-references:
COG: COG0015

References:
Sugai Y et al. A nitrous acid biosynthetic pathway for diazo group formation in bacteria. Nat Chem Biol 12:73-5 (2016) doi:10.1038/nchembio.1991
